TRBV2 (T cell receptor beta variable 2)
Signalling relations curated in SPIKE. Organism: Homo sapiens.

Interacts with: SETDB1 (IP) [PMID 16169070]